RAP2C: innate immunity interactions
Curated in InnateDB. Organism: Homo sapiens.

RAP2C interacts with ELAVL1 (physical association; RAP2C rna). anti bait coimmunoprecipitation, epithelial cell, cervical cancer cell line, PMID 19322201